# ZC3H12D
Organism: Homo sapiens
Identifier: A2A288
Protein name: Probable ribonuclease ZC3H12D

Regulation collected from pathway and interaction resources:
FOXP3 (Forkhead box protein P3) regulates transcription of ZC3H12D [HTRIdb; PMID 20554955]

Intercellular roles and location: intracellular